Caption: Representative scheme of the PA biosynthetic pathway. CHS, Chalcone synthase; CHI, chalcone isomerase; F3H, flavanone 3-hydroxylase; F3′H, flavonoid 3′-hydroxylase; F3′5′H, flavonoid 3′5′-hydroxylase; FLS, flavonol synthase; DFR, dihydroflavonol 4-reductase; GTs, glycosyltransferases; OMT, O-methyltransferase.
Paper: Seasonal Abscisic Acid Signal and a Basic Leucine Zipper Transcription Factor, DkbZIP5, Regulate Proanthocyanidin Biosynthesis in Persimmon Fruit. Takashi Akagi, et al. Plant Physiol. 2012 Feb;158(2):1089-1102. PMC3271745, F1
Pathway figure: Representative scheme of the PA biosynthetic pathway
